# Dihydroflavonol
KEGG compound C15570
Also called: Flavanonol; 2,3-Dihydroflavonol

## Properties
- Formula: C15H12O3
- Exact mass: 240.0786
- Mol weight: 240.25

## Reactions
- Dihydroflavonol + 2-Oxoglutarate + Oxygen <=> Flavonol + Succinate + CO2 + H2O (R07368, EC 1.14.20.6)

## Comment
- Generic compound in reaction hierarchy

## Cross-references
- PubChem: 17396562
- NIKKAJI: J227.539B
